MNXR202717: reaction in the MetaNetX namespace

Reaction: CMP (MNXM1103302) + a ganglioside GT1balpha  (d18:1(4E)) (MNXM742802) = a ganglioside GD1b (d18:1(4E)) (MNXM1103866) + CMP-N-acetyl-beta-neuraminate (MNXM1103953)
Not balanced or not checked.
Compounds:
- CMP (MNXM1103302; chebi:60377), C9H12N3O8P, charge -2, SMILES NC1=NC(=O)N([C@@H]2O[C@H](COP(=O)([O-])[O-])[C@@H](O)[C@H]2O)C=C1
- a ganglioside GT1balpha  (d18:1(4E)) (MNXM742802; chebi:142070), C78H127N5O47*, charge -3, SMILES [*]C(=O)N[C@@H](CO[C@@H]1O[C@H](CO)[C@@H](O[C@@H]2O[C@H](CO)[C@H](O[C@@H]3O[C@H](CO[C@]4(C(=O)[O-])C[C@H](O)[C@@H](NC(C)=O)[C@H]([C@H](O)[C@H](O)CO)O4)[C@H](O)[C@H](O[C@@H]4O[C@H](CO)[C@H](O)[C@H](O)[C@H]4O)[C@H]3NC(C)=O)[C@H](O[C@]3(C(=O)[O-])C[C@H](O)[C@@H](NC(C)=O)[C@H]([C@H](O)[C@@H](CO)O[C@]4(C(=O)[O-])C[C@H](O)[C@@H](NC(C)=O)[C@H]([C@H](O)[C@H](O)CO)O4)O3)[C@H]2O)[C@H](O)[C@H]1O)[C@H](O)/C=C/CCCCCCCCCCCCC
- a ganglioside GD1b (d18:1(4E)) (MNXM1103866; chebi:87785), C67H111N4O39*, charge -2, SMILES [*]C(=O)N[C@@H](CO[C@@H]1O[C@H](CO)[C@@H](O[C@@H]2O[C@H](CO)[C@H](O[C@@H]3O[C@H](CO)[C@H](O)[C@H](O[C@@H]4O[C@H](CO)[C@H](O)[C@H](O)[C@H]4O)[C@H]3NC(C)=O)[C@H](O[C@]3(C(=O)[O-])C[C@H](O)[C@@H](NC(C)=O)[C@H]([C@H](O)[C@@H](CO)O[C@]4(C(=O)[O-])C[C@H](O)[C@@H](NC(C)=O)[C@H]([C@H](O)[C@H](O)CO)O4)O3)[C@H]2O)[C@H](O)[C@H]1O)[C@H](O)/C=C/CCCCCCCCCCCCC
- CMP-N-acetyl-beta-neuraminate (MNXM1103953; chebi:57812), C20H29N4O16P, charge -2, SMILES CC(=O)N[C@H]1[C@H]([C@H](O)[C@H](O)CO)O[C@](OP(=O)([O-])OC[C@H]2O[C@@H](N3C=CC(N)=NC3=O)[C@H](O)[C@@H]2O)(C(=O)[O-])C[C@@H]1O

The same reaction in each source database:
- Rhea 77699: a ganglioside GD1b (d18:1(4E)) + CMP-N-acetyl-beta-neuraminate = a ganglioside GT1balpha  (d18:1(4E)) + CMP + H(+)
